Escherichia_coli_MG1655_HMOs (BioModels MODEL2405300001): Sulfur metabolism
Organism: Escherichia coli
11 reactions and 23 genes.
The model assigns no subsystems; reactions are grouped by the KEGG pathway of their KEGG reaction, so a group may be only a fragment of its pathway.

1. Adenylyl-sulfate kinase (ADSK), EC 2.7.1.25
   Adenosine 5'-phosphosulfate + ATP => ADP + H+ + 3'-Phosphoadenylyl sulfate  (cytosol)
   Genes: NP_417230.1

2. Phosphoadenylyl-sulfate reductase (thioredoxin) (PAPSR), EC 1.8.4.8
   3'-Phosphoadenylyl sulfate + Reduced thioredoxin => 2 H+ + Adenosine 3',5'-bisphosphate + Sulfite + Oxidized thioredoxin  (cytosol)
   Genes: NP_415025.4 or NP_415135.1 or NP_417242.1 or (NP_417077.1 and NP_417242.1) or (NP_417242.1 and NP_418228.2)

3. Sulfite reductase (NADPH2) (SULR), EC 1.8.1.2
   5 H+ + 3 NADPH + Sulfite => 3 H2O + Hydrogen sulfide + 3 NADP+  (cytosol)
   Genes: NP_417243.1 and NP_417244.1

4. Cysteine synthase (CYSS), EC 2.5.1.47, 2.5.1.65
   O-Acetyl-L-serine + Hydrogen sulfide => Acetate + L-Cysteine + H+  (cytosol)
   Genes: NP_416909.1 or NP_416916.1

5. Sulfite reductase  NADPH2 (SULR_1), EC 1.8.1.2
   3 H2O + Hydrogen sulfide + 3 NADP+ <=> 5 H+ + 3 NADPH + Sulfite  (cytosol)
   Genes: NP_418198.1

6. Cyanide sulfurtransferase (CYANST), EC 2.8.1.1
   Hydrogen cyanide + Thiosulfate => H+ + Sulfite + Thiocyanate  (cytosol)
   Genes: NP_415573.1 or NP_417016.4 or NP_417154.1 or NP_417883.1 or NP_418068.1

7. Cyanide sulfurtransferase (periplasmic) (CYANSTpp), EC 2.8.1.1
   Hydrogen cyanide + Thiosulfate => H+ + Sulfite + Thiocyanate  (periplasm)
   Genes: NP_415824.1 or NP_416271.4

8. FMNH2-dependent monooxygenase (methanesulfonate) (FDMO2), EC 1.14.14.34, 1.14.14.5
   Reduced FMN + Methanesulfonate + O2 => Formaldehyde + FMN C17H19N4O9P + H2O + H+ + Sulfite  (cytosol)
   Genes: NP_415455.1

9. Homoserine O-succinyltransferase (HSST), EC 2.3.1.46
   L-Homoserine + Succinyl-CoA => CoA + O-Succinyl-L-homoserine  (cytosol)
   Genes: NP_418437.1

10. Serine O-acetyltransferase (SERAT), EC 2.3.1.30
   Acetyl-CoA + L-Serine <=> O-Acetyl-L-serine + CoA  (cytosol)
   Genes: NP_416562.1 or NP_418064.1

11. Taurine dioxygenase (TAUDO), EC 1.14.11.17
   2-Oxoglutarate + O2 + Taurine => Aminoacetaldehyde + CO2 + H+ + Sulfite + Succinate  (cytosol)
   Genes: NP_414902.1